mtlR
Bacillus subtilis 168, DBTBS 4.1

Genes
Genes Synonyms Direction Genome position Function COG ID
mtlR ydaA + 467130..469214 COG3711K

Operon evidence: Northern blotting (2.1 kb transcript)
Reference: Watanabe S, et al. (2003)
Comments: Northern blotting results in BSORF show a ycsN and a ycsN-mtlR transcript.

Promoters

No Data

Terminator

Terminator sequence Absolute position Position from stop codon Free energy [kcal/mol] Downstream of
CATGGCACACGTCAAAAATTTGGCGTGTGTTTTTCTGTGGATGG
     >>>>>>>>>>    <<<<<<<<<<
469225..469248
11..34
-15.2
mtlR
